USP20-mediated ULK1 stabilisation for autophagy initiation (Human)
GO-CAM causal activity model. Organism: Homo sapiens.
Gene products: ATG13, ULK1, USP20

Activities in causal order:
1. cysteine-type deubiquitinase activity, enabled by USP20 [direct assay: PMID 29487085]
   input: ULK1 [PMID 29487085]
   occurs in: cytoplasm [PMID 29487085]
   part of: positive regulation of autophagy [PMID 29487085]
   directly positively regulates (+) step 2 (ULK1 protein serine/threonine kinase activity) [direct assay: PMID 29487085]

2. protein serine/threonine kinase activity, enabled by ULK1 [direct assay: PMID 18936157]
   input: ULK1 [PMID 19225151]; ATG13 [PMID 19225151]
   occurs in: cytoplasm [PMID 29487085]
   part of: positive regulation of autophagy [PMID 29487085]
   directly positively regulates (+) step 3 (ATG13 protein kinase binding) [direct assay: PMID 18936157]

3. protein kinase binding, enabled by ATG13 [direct assay: PMID 29487085]
   input: ULK1 [PMID 29487085]
   occurs in: cytoplasm [PMID 29487085]
   part of: positive regulation of autophagy [PMID 29487085]